# RovM regulon

Organism: Yersinia pseudotuberculosis YPIII
Source: CollecTF

Repressed targets (1):
- YPK_1876: site ATCGTTGATACATCATTTTTTCTAAAGAATTGCT at NC_010465.1:2082228-2082261, Beta-gal reporter assay, DNAse footprinting, EMSA, PMID 17074075

Regulator gene: Q0WF12
